A compound

[Properties]
- Formula: C20H34O
- Exact mass: 290.2610
- Mol weight: 290.48

[Reactions]
- Geranylgeranyl diphosphate + H2O <=> this compound + Diphosphate (R10763, EC 4.2.3.146)
- this compound + Reduced acceptor + Oxygen <=> Cyclooctat-9-ene-5,7-diol + Acceptor + H2O (R12177, EC 1.14.99.61)

[Pathways]
- Biosynthesis of various other secondary metabolites (map00997)
- Metabolic pathways (map01100)
- Biosynthesis of secondary metabolites (map01110)

[Modules]
- Cyclooctatin biosynthesis, dimethylallyl-PP + isopentenyl-PP => cyclooctatin (M00921)

This compound is Cyclooctat-9-en-7-ol.
KEGG compound C20834
Also called: (1S,3aS,4R,7S,9aS,10aS)-1,4,9a-Trimethyl-7-(propan-2-yl)-1,2,3,3a,4,5,7,8,9,9a,10,10a-dodecahydrodicyclopenta[a,d][8]annulen-4-ol

[Cross-references]
- PubChem: 254741300
